Organism: Homo sapiens

Regulation collected from pathway and interaction resources:
- FOXP3 (Forkhead box protein P3) regulates transcription of [this gene product] [HTRIdb; PMID 20554955]
- hsa-miR-1-3p targets the mRNA of [this gene product] [miRecords; PMID 15685193]

Intercellular roles and location: intracellular, plasma membrane

Target: OSBPL7
Identifier: Q9BZF2
Protein name: Oxysterol-binding protein-related protein 7